superpathway of L-citrulline metabolism

Organism: Arabidopsis thaliana
Source: AraCyc PMN 17

Steps:
[nitric oxide biosynthesis II (mammals)]
1. 2 L-arginine + 3 NADPH + H+ + 4 dioxygen => 2 L-citrulline + 2 nitric oxide + 3 NADP+ + 4 H2O (EC 1.14.13.39; NITRIC-OXIDE-SYNTHASE-RXN)
   enzyme: NO-associated protein 1, chloroplastic/mitochondrial, encoded by AT3G47450; evidence: PMID 14526079, 17030145, 18801746. Note: This protein was originally believed to function as a nitric oxide synthase (AtNOS1) [PMID 14526079]. However, later work has shown that this enzyme functions as a GTPase [PMID 18801746]. Further investigation will be required to understand NO biosynthesis in Arabidopsis. NO deficient plants show inhibited plant growth, less fertility, abnormal stomatal movement and changed hormone signaling indicating the vital role of this enzyme [PMID 14526079]. However, other groups could not find NOS activity in Arabidopsis suggesting that further research is needed [PMID 17030145].
   follows step 3
2. L-aspartate + L-citrulline + ATP => H+ + L-arginino-succinate + pyrophosphate + AMP (EC 6.3.4.5; ARGSUCCINSYN-RXN)
   enzyme: argininosuccinate synthase, encoded by AT4G24830
3. L-arginino-succinate <=> L-arginine + fumarate (EC 4.3.2.1; ARGSUCCINLYA-RXN)
   enzyme: argininosuccinate lyase, encoded by AT5G10920
   enzyme: argininosuccinate lyase, gene not recorded; inhibited by L-arginino-succinate; evidence: PMID 17651442. Note: The enzymatic activity reversibly converting argininosuccinate to arginine and fumarate, i.e. argininosuccinate lyase (EC 4.3.2.1) has been identified and partially purified from leaves of Arabidopsis thaliana. It has been established that the enzyme is dependent on fumarate and that the forward reaction is favored forming arginine and fumarate [PMID 17651442].
[urea cycle]
4. 2 ATP + hydrogen carbonate + ammonium => 2 ADP + phosphate + carbamoyl phosphate + 2 H+ (EC 6.3.4.16; RXN-13202)
   no enzyme is linked to this step in the database
5. L-ornithine + carbamoyl phosphate <=> H+ + L-citrulline + phosphate (EC 2.1.3.3; ORNCARBAMTRANSFER-RXN)
   enzyme: ornithine carbamoyltransferase, gene not recorded; located in mitochondrion
   enzyme: ornithine carbamoyltransferase, encoded by OTC (AT1G75330); evidence: PMID 10561504. Note: The cDNA encoding for ornithine carbamoyltransferase (OTC) has been identified from a T-DNA-tagged mutant. This mutant is sensitive to ornithine which accumulates due to a partial loss of function of the mutant allele of the OTC gene. The OTC gene overlaps with another, unrelated gene (AUL1), one of the rare cases of gene convergence observed in Arabidopsis thaliana [PMID 10561504].
   follows step 6
6. H2O + L-arginine <=> urea + L-ornithine (EC 3.5.3.1; ARGINASE-RXN)
   enzyme: arginase, encoded by ARGAH2 (AT4G08870); located in chloroplast; evidence: PMID 28716421. Note: Arabidopsis genome has two copies of arginase, ARGAH1 and ARGAH2. Co-transformation of ARGAH1 or ARGAH2 with the Arabidopsis arginine decarboxylase ACD2 was able to complement a yeast putrescine mutant. Further more, agmatinase activity at low substrate concentration was detected in ARGAH2 in an in vitro enzyme assay. Both ARGAH2 and ACD2 were shown to locate in the chloroplast. The two genes were co-expressed under stress conditions such as drought, oxidative stress, wounding, and methyl jasmonate treatments.
   enzyme: arginase, encoded by ARGAH1 (AT4G08900); evidence: PMID 7770544. Note: A Arabidopsis thaliana cDNA clone was recovered by complementation of an arginase deficient yeast mutant. The isolates of the complemented mutant produced urea in the presence of L-arginine, indicating that the ariginase was present. This enzyme catalyzes the conversion of arginine to ornithine and it occurs as a single copy in the Arabidopsis thaliana genome [PMID 7770544].
   follows step 3
[L-citrulline biosynthesis]
7. L-glutamine + H2O => L-glutamate + ammonia + H+ (EC 3.5.1.38, 3.5.1.2; GLUTAMIN-RXN)
   enzyme: Probable isoaspartyl peptidase/L-asparaginase 2, encoded by AT3G16150
   enzyme: glutaminase, encoded by PDX2 (AT5G60540); evidence: PMID 17468224. Note: The protein encoded by the Arabidopsis thaliana gene PDX2 was shown to have glutaminase activity [PMID 17468224]. Mutants defective in this gene are arrested at the globular stage of embryo development.
8. L-glutamate + ATP => γ-L-glutamyl 5-phosphate + ADP (EC 2.7.2.11; GLUTKIN-RXN)
   enzyme: d1-pyrroline-5-carboxylate synthase B, encoded by AT3G55610; evidence: PMID 9351242
9. γ-L-glutamyl 5-phosphate + NADPH + H+ => L-glutamate 5-semialdehyde + phosphate + NADP+ (EC 1.2.1.41; GLUTSEMIALDEHYDROG-RXN)
   enzyme: glutamate-5-semialdehyde dehydrogenase, encoded by P5CS1 (AT2G39800); evidence: PMID 1384052, 7657626, 9351242, 15032841. Note: The mothbean delta1-pyrroline-5-carboxylate synthetase (P5CS) has both gamma-glutamyl kinase and glutamic-gamma-semialdehyde dehydrogenase activities. The two enzymatic domains correspond to the ProB and ProA proteins of Escherichia coli. The gamma-glutamyl kinase activity of the mothbean P5CS is 50% inhibited by 6 mM proline. The E.coli gamma-glutamyl kinase (ProB) is 30 times more sensitive to proline feedback regulation, which showed a 50% inhibition at 0.2 mM proline [PMID 1384052]. A point mutation that changed the residue 129 of the mothbean P5CS from alanine to phenylalanine significantly reduced the proline feedback inhibition [PMID 7657626]. There are two P5CS genes in the Arabidopsis genome. Both genes are induced by drought, salt and ABA. The two genes are however differentially regulated at tissue level. The AtP5CS1 gene is expressed in non-dividing mature tissues, whereas, the AtP5CS2 gene is mainly expressed in dividing tissues [PMID 9351242]. There are two P5CS genes in Medicago. Measurement of transcripts level of the two genes under normal and salt-stressed conditions indicated that P5CS1 is the housekeeping isoform and that P5CS2 is a stress-specific isoform [PMID 15032841].
   enzyme: d1-pyrroline-5-carboxylate synthase B, encoded by AT3G55610; evidence: PMID 9351242
10. an electron-transfer quinone + L-proline [in] => an electron-transfer quinol + H+ [in] + (S)-1-pyrroline-5-carboxylate [in] (EC 1.5.5.2; RXN-14903)
   enzyme: proline dehydrogenase, encoded by AT5G38710; evidence: PMID 20403182. Note: Arabidopsis has two functional genes encoding proline dehydrogenase - POX1 and POX2 [PMID 20403182]. The two proteins have non-redundant, although partially overlapping physiological functions. Proline dehydrogenase 1 appears to be the dominant isoform under most conditions and in most tissues, while proline dehydrogenase 2 is specifically upregulated during salt stress (when POX1 is repressed) [PMID 20403182]. proline dehydrogenase 2 is expressed in the vascular tissue and in the abscission zone of petals, sepals, stamina, pistils and siliques. It is Down-regulated by high succrose and up-regulated by L-proline and drought. When expressed in yeast the protein rescued the Pro metabolism defect of a Δput1 mutant strain [PMID 20403182].
   enzyme: proline dehydrogenase, encoded by AT3G30775; evidence: PMID 8776899. Note: The gene expression was repressed under dehydrated conditions, whereas induced after the plant was rehydrated.
11. H+ + H2O + (S)-1-pyrroline-5-carboxylate <=> L-glutamate 5-semialdehyde (SPONTPRO-RXN; spontaneous)
12. L-glutamate + L-glutamate 5-semialdehyde <=> L-ornithine + 2-oxoglutarate (EC 2.6.1.13; ORNITHINE-GLU-AMINOTRANSFERASE-RXN)
   no enzyme is linked to this step in the database
   follows step 9

Genes (12): NOA1, AT4G24830, AT5G10920, OTC, ARGAH2, ARGAH1, ASPGB1, PDX2, P5CS2, P5CS1, AT5G38710, ERD5

Identifier: PWY-5004
Pathway class: L-citrulline Biosynthesis
Sub-pathways: nitric oxide biosynthesis II (mammals); urea cycle; L-citrulline biosynthesis
